gchK
Anaeromyxobacter sp., iPTMnet

Note: the organism is that of the substrates

Substrates (phosphorylation sites) (1):
- gchK: H183 (UniProt); PMID 21852234
